Reaction: diphosphate (MNXM11) + 4-chlorobenzoyl-CoA (MNXM727349) + AMP (MNXM728294) = 4-chlorobenzoate (MNXM1459) + ATP (MNXM3) + CoA (MNXM727276)
Mass and charge balanced.
Compounds:
- diphosphate (MNXM11; chebi:33019), HO7P2, charge -3, SMILES [H]OP(=O)([O-])OP(=O)([O-])[O-]
- 4-chlorobenzoyl-CoA (MNXM727349; chebi:57354), C28H35ClN7O17P3S, charge -4, SMILES CC(C)(COP(=O)([O-])OP(=O)([O-])OC[C@H]1O[C@@H](N2C=NC3=C2N=CN=C3N)[C@H](O)[C@@H]1OP(=O)([O-])[O-])[C@@H](O)C(=O)NCCC(=O)NCCSC(=O)C1=CC=C(Cl)C=C1
- AMP (MNXM728294; chebi:456215), C10H12N5O7P, charge -2, SMILES NC1=NC=NC2=C1N=CN2[C@@H]1O[C@H](COP(=O)([O-])[O-])[C@@H](O)[C@H]1O
- 4-chlorobenzoate (MNXM1459; chebi:17861), C7H4ClO2, charge -1, SMILES O=C([O-])C1=CC=C(Cl)C=C1
- ATP (MNXM3; chebi:30616), C10H12N5O13P3, charge -4, SMILES NC1=NC=NC2=C1N=CN2[C@@H]1O[C@H](COP(=O)([O-])OP(=O)([O-])OP(=O)([O-])[O-])[C@@H](O)[C@H]1O
- CoA (MNXM727276; chebi:57287), C21H32N7O16P3S, charge -4, SMILES CC(C)(COP(=O)([O-])OP(=O)([O-])OC[C@H]1O[C@@H](N2C=NC3=C2N=CN=C3N)[C@H](O)[C@@H]1OP(=O)([O-])[O-])[C@@H](O)C(=O)NCCC(=O)NCCS

The same reaction in each source database:
- KEGG: ATP + 4-Chlorobenzoate + CoA <=> AMP + Diphosphate + 4-Chlorobenzoyl-CoA
- MetaCyc: ATP + coenzyme A + 4-chlorobenzoate => diphosphate + AMP + 4-chlorobenzoyl-coA
- Rhea: 4-chlorobenzoate + ATP + CoA = 4-chlorobenzoyl-CoA + AMP + diphosphate
- SABIO-RK: ATP + Coenzyme A + 4-Chlorobenzoate = Diphosphate + AMP + 4-Chlorobenzoyl-CoA
- ModelSEED: ATP + CoA + 4-Chlorobenzoate = PPi + AMP + H+ + 4-Chlorobenzoyl-CoA

Names: 4-chlorobenzoate:CoA ligase; 4-Chlorobenzoate:CoA ligase; 4-chlorobenzoate-CoA ligase; R03932; 4-chlorobenzoate--CoA ligase
EC numbers: 6.2.1.33 (4-chlorobenzoate--CoA ligase)
Source identifiers: KEGG R03932, MetaCyc 6.2.1.33-RXN, Rhea 23220, SABIO-RK 3673, ModelSEED rxn02764
MetaNetX MNXR108535
